Organism: Nitrosococcus oceani (strain ATCC 19707 / BCRC 17464 / JCM 30415 / NCIMB 11848 / C-107)

Sub-pathway: CMP-3-deoxy-D-manno-octulosonate from 3-deoxy-D-manno-octulosonate and CTP
Step 1 of 1: 3-deoxy-manno-octulosonate cytidylyltransferase, gene kdsB (Noc_2840), UniProt Q3J7B0, EC 2.7.7.38
  3-deoxy-alpha-D-manno-oct-2-ulosonate + CTP = CMP-3-deoxy-beta-D-manno-octulosonate + diphosphate [RHEA:23448]
  Location: Cytoplasm
  Evidence for the pathway: by sequence model

Pathway: CMP-3-deoxy-D-manno-octulosonate biosynthesis (nucleotide-sugar biosynthesis) in Nitrosococcus oceani (strain ATCC 19707 / BCRC 17464 / JCM 30415 / NCIMB 11848 / C-107).
